septation initiation signaling (GO:0031028)
Organism: Schizosaccharomyces pombe
Type: Gene Ontology causal activity model
Add effect on MOR signalling
Review regulation by Hhp1/2
vw: added ppc89 as upstream SPB anchor, changed dma1 to unubiquitinated form

Steps, upstream to downstream:
1. cyclin-dependent protein serine/threonine kinase activity, enabled by cdc2 [direct assay: PMID 24920823]
   occurs in: new mitotic spindle pole body [PMID 1699136]
   part of: positive regulation of septation initiation signaling [PMID 24920823]
   directly negatively regulates (-) step 26 (byr4 GTPase activator activity) [direct assay: PMID 24920823]; step 21 (clp1 protein serine/threonine phosphatase activity) [direct assay: PMID 16950131]; step 3 (hhp2 protein serine/threonine kinase activity) [direct assay: PMID 24920823]
2. spindle pole body anchor activity, enabled by ppc89 [experimental: PMID 16775007]
   occurs in: mitotic spindle pole body [PMID 16775007]
   part of: mitotic spindle pole body organization [PMID 39471327]
   is constitutively upstream of step 6 (PR:000086274 signaling adaptor activity) [experimental: PMID 16775007]; step 4 (hhp1 protein serine/threonine kinase activity) [experimental: PMID 16775007]; step 3 (hhp2 protein serine/threonine kinase activity) [experimental: PMID 16775007]
3. protein serine/threonine kinase activity, enabled by hhp2 [experimental: PMID 24055157]
   occurs in: mitotic spindle pole body [PMID 29742018]
   part of: negative regulation of septation initiation signaling [PMID 24055157]
   is constitutively upstream of step 5 (PR:000044611 signaling adaptor activity) [experimental: PMID 24055157]
4. protein serine/threonine kinase activity, enabled by hhp1 [experimental: PMID 24055157]
   occurs in: mitotic spindle pole body [PMID 29742018]
   part of: negative regulation of septation initiation signaling [PMID 24055157]
   is constitutively upstream of step 5 (PR:000044611 signaling adaptor activity) [experimental: PMID 24055157]
5. signaling adaptor activity, enabled by PR:000044611 [experimental: PMID 24055157]
   occurs in: mitotic spindle pole body [PMID 24055157]
   part of: negative regulation of septation initiation signaling [PMID 24055157]
   is constitutively upstream of step 12 (dma1 ubiquitin protein ligase activity) [physical interaction: PMID 24055157]
6. signaling adaptor activity, enabled by PR:000086274 [experimental: PMID 11676915, PMID 21131906]
   occurs in: mitotic spindle pole body [PMID 10805785]
   part of: positive regulation of septation initiation signaling [PMID 21131906]
   directly positively regulates (+) step 25 (cdc11 protein complex scaffold activity) [experimental: PMID 11676915, PMID 21131906]; step 13 (plo1 protein serine/threonine kinase activity) [experimental: PMID 11676915, PMID 21131906]
7. protein kinase activator activity, enabled by mob1 [genetic interaction: PMID 15060149]
   happens during: mitotic anaphase [PMID 10837231]
   occurs in: new mitotic spindle pole body [PMID 15933715]
   part of: septation initiation signaling [PMID 10769201]
   directly positively regulates (+) step 17 (sid2 protein serine/threonine kinase activity) [genetic interaction: PMID 15060149]
8. GTPase activator activity, enabled by etd1 [experimental: PMID 19736319]
   happens during: mitotic anaphase [PMID 19736319]
   occurs in: mitotic spindle pole body [PMID 15933715, PMID 19736319]
   part of: positive regulation of septation initiation signaling [PMID 19736319]
   directly positively regulates (+) step 29 (PR:000050507 signaling adaptor activity) [experimental: PMID 19736319]
9. protein tyrosine phosphatase activator activity, enabled by ypa2 [biological aspect of ancestor: GO_REF:0000033]
   occurs in: mitotic spindle pole body
   part of: regulation of septation initiation signaling [PMID 22267499]
   directly positively regulates (+) step 10 (FAR/SIP/STRIPAK complex phosphoprotein phosphatase activity)
10. phosphoprotein phosphatase activity, enabled by FAR/SIP/STRIPAK complex (made of csc1, csc2, csc3, csc4, paa1, ppa3)
   happens during: mitotic anaphase
   occurs in: old mitotic spindle pole body
   part of: negative regulation of septation initiation signaling
   directly negatively regulates (-) step 25 (cdc11 protein complex scaffold activity) [experimental: PMID 22119525]
11. protein binding, enabled by dnt1 [physical interaction: PMID 22809626]
   occurs in: mitotic spindle [PMID 17538026, PMID 22809626]
   part of: negative regulation of septation initiation signaling [PMID 17538026]
   is causally upstream of, positive effect (+) step 12 (dma1 ubiquitin protein ligase activity) [physical interaction: PMID 22809626]
12. ubiquitin protein ligase activity, enabled by dma1 [direct assay: PMID 21131906]
   happens during: mitotic metaphase [PMID 21131906]
   input: PR:000044611 [PMID 21131906]
   occurs in: mitotic spindle pole body [PMID 12479804]
   part of: negative regulation of septation initiation signaling [PMID 21131906]
   indirectly negatively regulates (-) step 13 (plo1 protein serine/threonine kinase activity) [direct assay: PMID 21131906]
13. protein serine/threonine kinase activity, enabled by plo1 [direct assay: PMID 11250892]
   happens during: mitotic M phase [PMID 11250892]
   occurs in: mitotic spindle pole body [PMID 10436027, PMID 9852154]
   part of: positive regulation of septation initiation signaling [PMID 11250892, PMID 24920823]
   is causally upstream of, negative effect (-) step 14 (SIN/MEN two-component GAP complex GTPase activator activity) [direct assay, mutant phenotype: PMID 11250892, PMID 24920823]
14. GTPase activator activity, enabled by SIN/MEN two-component GAP complex (made of byr4, cdc16) [direct assay: PMID 9742395]
   happens during: mitotic interphase [PMID 10381387, PMID 10799520]
   occurs in: mitotic spindle pole body [PMID 10381387, PMID 10799520]
   part of: negative regulation of septation initiation signaling [PMID 10381387]
   directly positively regulates (+) step 15 (PR:000050507 GTPase activity) [direct assay: PMID 9742395]
15. GTPase activity, enabled by PR:000050507 [direct assay: PMID 9742395]
   happens during: mitotic interphase [PMID 9420333]
   occurs in: mitotic spindle pole body [PMID 10799520, PMID 9420333]
   part of: septation initiation signaling [PMID 9203579]
   directly negatively regulates (-) step 29 (PR:000050507 signaling adaptor activity) [direct assay: PMID 9742395]
16. protein kinase activator activity, enabled by mob1 [biological aspect of ancestor, genetic interaction: GO_REF:0000033, PMID 15060149]
   occurs in: cell division site [PMID 10837231, PMID 15933715, PMID 16823372]
   part of: positive regulation of septation initiation signaling [PMID 10769201]
   directly positively regulates (+) step 20 (sid2 protein serine/threonine kinase activity) [biological aspect of ancestor, genetic interaction: GO_REF:0000033, PMID 15060149]
17. protein serine/threonine kinase activity, enabled by sid2 [direct assay: PMID 18951025, PMID 22419817]
   happens during: mitotic anaphase [PMID 25501814]
   occurs in: mitotic spindle pole body [PMID 10459013, PMID 25501814]
   part of: septation initiation signaling [PMID 22419817]
   directly positively regulates (+) step 25 (cdc11 protein complex scaffold activity) [direct assay: PMID 18951025, PMID 22419817]
   indirectly negatively regulates (-) step 19 (PR:000027629 protein serine/threonine phosphatase activity) [direct assay: PMID 18951025]
   indirectly positively regulates (+) step 18 (rad24 protein sequestering activity) [direct assay: PMID 18951025]
   is constitutively upstream of step 20 (sid2 protein serine/threonine kinase activity)
18. protein sequestering activity, enabled by rad24 [physical interaction: PMID 16085489, PMID 18951025]
   happens during: mitotic anaphase [PMID 16085489]
   occurs in: cytosol [PMID 16823372]
   part of: mitotic cytokinesis checkpoint signaling [PMID 16085489]
   directly negatively regulates (-) step 19 (PR:000027629 protein serine/threonine phosphatase activity) [physical interaction: PMID 16085489, PMID 18951025]
19. protein serine/threonine phosphatase activity, enabled by PR:000027629 [direct assay, experimental: PMID 16950131, PMID 18378776, PMID 29343550, PMID 34133210]
   happens during: mitotic anaphase [PMID 21965289]
   occurs in: mitotic spindle pole body [PMID 11448769, PMID 16085489, PMID 16823372, PMID 18951025]
   part of: mitotic cytokinesis checkpoint signaling [PMID 11448769, PMID 15265986, PMID 16085489]
20. protein serine/threonine kinase activity, enabled by sid2 [biological aspect of ancestor, direct assay, experimental: GO_REF:0000033, PMID 10459013, PMID 10837231, PMID 18951025, PMID 22419817, PMID 22684255, PMID 23087209, PMID 23394829, PMID 24115772, PMID 30853434]
   occurs in: cell division site [PMID 10459013]
   part of: septation initiation signaling [PMID 22419817]
   directly positively regulates (+) step 21 (clp1 protein serine/threonine phosphatase activity) [direct assay: PMID 18951025, PMID 22419817]
21. protein serine/threonine phosphatase activity, enabled by clp1 [direct assay, experimental: PMID 15128870, PMID 18378776, PMID 29343550]
   occurs in: mitotic actomyosin contractile ring [PMID 16085489, PMID 18378776, PMID 18951025]
   part of: positive regulation of mitotic actomyosin contractile ring assembly [PMID 29343550]
   directly negatively regulates (-) step 25 (cdc11 protein complex scaffold activity) [direct assay: PMID 23297348]
22. protein serine/threonine kinase activity, enabled by cdc7 [experimental: PMID 12546793, PMID 9420333]
   happens during: mitotic anaphase B [PMID 12546793, PMID 9420333]
   occurs in: new mitotic spindle pole body [PMID 10799520, PMID 19736319, PMID 22119525]
   part of: septation initiation signaling [PMID 11676915, PMID 12546793]
   directly positively regulates (+) step 25 (cdc11 protein complex scaffold activity) [experimental: PMID 12546793, PMID 9420333]
   is causally upstream of, positive effect (+) step 23 (cdc14 protein kinase activator activity) [experimental, mutant phenotype: PMID 10775265, PMID 12546793, PMID 9420333]
23. protein kinase activator activity, enabled by cdc14 [direct assay: PMID 11384993]
   occurs in: new mitotic spindle pole body [PMID 10775265]
   part of: septation initiation signaling [PMID 10775265]
   directly positively regulates (+) step 24 (sid1 protein serine/threonine kinase activity) [direct assay: PMID 11384993]
24. protein serine/threonine kinase activity, enabled by sid1 [direct assay, mutant phenotype: PMID 10775265, PMID 11384993]
   happens during: mitotic anaphase [PMID 10775265]
   occurs in: new mitotic spindle pole body [PMID 10775265]
   part of: septation initiation signaling [PMID 10775265]
   is causally upstream of, positive effect (+) step 17 (sid2 protein serine/threonine kinase activity) [direct assay, mutant phenotype: PMID 10775265, PMID 11384993]
25. protein complex scaffold activity, enabled by cdc11 [experimental: PMID 11676915]
   occurs in: mitotic spindle pole body [PMID 11676915, PMID 11950932]
   part of: septation initiation signaling [PMID 11676915]
   directly positively regulates (+) step 26 (byr4 GTPase activator activity) [experimental: PMID 11676915]; step 29 (PR:000050507 signaling adaptor activity) [experimental: PMID 11676915]
26. GTPase activator activity, enabled by byr4 [direct assay: PMID 9742395]
   occurs in: old mitotic spindle pole body [PMID 10381387]
   part of: negative regulation of septation initiation signaling [PMID 10799520]
   directly negatively regulates (-) step 29 (PR:000050507 signaling adaptor activity) [direct assay: PMID 9742395]
   directly positively regulates (+) step 27 (fin1 protein serine/threonine/tyrosine kinase activity) [direct assay: PMID 15253994]
27. protein serine/threonine/tyrosine kinase activity, enabled by fin1 [experimental: PMID 15132994]
   occurs in: old mitotic spindle pole body [PMID 15132994]
   part of: negative regulation of septation initiation signaling [PMID 15132994]
   indirectly negatively regulates (-) step 28 (cdc7 protein serine/threonine kinase activity) [experimental: PMID 15132994]
28. protein serine/threonine kinase activity, enabled by cdc7 [experimental: PMID 12546793]
   occurs in: old mitotic spindle pole body [PMID 22119525]
   part of: septation initiation signaling [PMID 11676915, PMID 12546793, PMID 8039497]
29. signaling adaptor activity, enabled by PR:000050507 [direct assay: PMID 9420333]
   occurs in: mitotic spindle pole body [PMID 10799520]
   part of: septation initiation signaling [PMID 9203579]
   directly positively regulates (+) step 22 (cdc7 protein serine/threonine kinase activity) [direct assay: PMID 9742395]

Gene products: byr4, cdc11, cdc14, cdc16, cdc2, cdc7, clp1, csc1, csc2, csc3, csc4, dma1, dnt1, etd1, fin1, hhp1, hhp2, mob1, paa1, plo1, ppa3, ppc89, rad24, sid1, sid2, ypa2